Organism: Homo sapiens
Source: CORUM
Cell line: Ba/F3 cells, transfected with human genes
Purification: experimental interaction detection
Reference: PMID 8943050

Subunits (4):
- IL12A (interleukin 12A): Interleukin-12 subunit alpha
- IL12B (interleukin 12B): Interleukin-12 subunit beta
- IL12RB1 (interleukin 12 receptor subunit beta 1): Interleukin-12 receptor subunit beta-1
- IL12RB2 (interleukin 12 receptor subunit beta 2): Interleukin-12 receptor subunit beta-2

Complex: IL-12 receptor-IL-12 complex, high-affinity
IL-12 is a 75-kDa heterodimer composed of disulfide-bonded 40-kDa and 35-kDa subunits. (PMID: 1715362). The isolation of the IL-12 heterodimer has been shown in PMID: 2504877)
Synonyms: IL-12RB1/B2 receptor-IL-12 complex, high-affinity; Interleukin-12RB1/B2 receptor-interleukin-12 complex; IL12A-IL12B-IL12RB1-IL12RB2 complex
Functions: natural killer cell proliferation; plasma membrane; immune response; interleukin-12 receptor activity; cytokine-mediated signaling pathway; type II interferon production; interleukin-12-mediated signaling pathway; T cell proliferation; response to interleukin-12
Drugs: Ustekinumab is a monoclonal antibody that binds to the p40 subunit (IL12B) common to IL-12 and IL-23 and prevents IL-12 and IL-23 from binding to the IL-12Rbeta1 (IL12RB1) receptor chain of IL-12 (IL-12Rbeta1/beta2) and IL-23 (IL-12Rbeta1/23R) receptor complexes on the surface of NK and T cells (PMID: 20691190; 22123062; 21747388) to block IL-12 and IL-23 signalling. The binding to IL12A is only indirect. Tildrakizumab and guselkumab are a high-affinity antibodies that selectively target the p19 subunit of interleukin 23 (IL-23A) to block IL-23 signaling. Binding to IL12B is only indirect.
